Enzyme: cembrene C synthase
EC 4.2.3.148
Class: Lyases > Carbon-oxygen lyases > Acting on phosphates
Systematic name: geranylgeranyl-diphosphate diphosphate-lyase (cembrene-C-forming)
Also called: DtcycA (gene name)

## Reaction
geranylgeranyl diphosphate = cembrene C + diphosphate

## Reactions in KEGG
Geranylgeranyl diphosphate <=> Cembrene C + Diphosphate (R10896)

## Substrates
geranylgeranyl diphosphate

## Products
cembrene C; diphosphate

## Comment
Requires Mg2+. Isolated from the bacterium Streptomyces sp. SANK 60404. This bifunctional enzyme also produces (R)-nephthenol. See EC 4.2.3.149, nephthenol synthase.

## Orthologs
cembrene C/nephthenol synthase (dtcycA, K20504)

## History
EC 4.2.3.148 created 2014

## References
Meguro A et al. Identification and characterization of bacterial diterpene cyclases that synthesize the cembrane skeleton. Chembiochem 14:316-21 (2013) PMID:23386483
